Organisms with evidence: Aspergillus stellatus
Source: MetaCyc
The source copy stores no step order; order and directions below are inferred from shared metabolites.

Steps:
1. 2 S-adenosyl-L-methionine + acetyl-CoA + 3 malonyl-CoA => 3,5-dimethylorsellinate + 2 S-adenosyl-L-homocysteine + 3 CO2 + 4 coenzyme A (EC 2.3.1.-)
   enzyme: 3,5-dimethylorsellinate synthase [Aspergillus stellatus], encoded by andM (A0A097ZPE0)
2. 3,5-dimethylorsellinate + oxygen + a reduced [NADPH-hemoprotein reductase] => 4,6-dihydroxy-2-(hydroxymethyl)-3,5-dimethylbenzoate + H2O + an oxidized [NADPH-hemoprotein reductase] (EC 1.14.14.-)
   enzyme: 3,5-dimethylorsellinate hydroxylase [Aspergillus stellatus], encoded by andK (A0A097ZPE4)
3. 4,6-dihydroxy-2-(hydroxymethyl)-3,5-dimethylbenzoate + H+ => 5,7-dihydroxy-4,6-dimethylphthalide + H2O (EC 3.1.1.-)
   enzyme: 5,7-dihydroxy-4,6-dimethylphthalide synthase [Aspergillus stellatus], encoded by andK (A0A097ZPE4)
4. 5,7-dihydroxy-4,6-dimethylphthalide + (2E,6E)-farnesyl diphosphate => farnesyl-5,7-dihydroxy-4,6-dimethylphthalide + diphosphate (EC 2.5.1.-)
   enzyme: farnesyl-5,7-dihydroxy-4,6-dimethylphthalide synthase [Aspergillus stellatus], encoded by andD (A0A097ZPE3)
5. farnesyl-5,7-dihydroxy-4,6-dimethylphthalide + oxygen + a reduced unknown electron carrier => epoxyfarnesyl-5,7-dihydroxy-4,6-dimethylphthalide + H2O + an oxidized unknown electron carrier (EC 1.14.13.-)
   enzyme: epoxyfarnesyl-5,7-dihydroxy-4,6-dimethylphthalide synthase [Aspergillus stellatus], encoded by andE (A0A097ZPF7); cofactors: FAD
6. epoxyfarnesyl-5,7-dihydroxy-4,6-dimethylphthalide => preandiloid A (EC 5.4.99.-)
   enzyme: preandiloid A synthase [Aspergillus stellatus], encoded by andB (A0A097ZPD8)
7. preandiloid A + an oxidized unknown electron carrier => preandiloid B + a reduced unknown electron carrier (EC 1.1.99.-)
   enzyme: preandiloid A dehydrogenase [Aspergillus stellatus], encoded by andC (A0A097ZPC9)
8. preandiloid B + an oxidized unknown electron carrier => preandiloid C + a reduced unknown electron carrier (EC 1.1.99.-)
   enzyme: preandiloid B dehydrogenase [Aspergillus stellatus], encoded by andA (A0A097ZPD5); cofactors: Fe2+, 2-oxoglutarate, L-ascorbate; inhibited by EDTA
9. preandiloid C + 2-oxoglutarate + L-ascorbate + oxygen => andiconin + succinate + CO2 + L-dehydro-ascorbate + H2O (EC 1.14.20.-)
   enzyme: andiconin synthase [Aspergillus stellatus], encoded by andA (A0A097ZPD5)
10. andiconin + oxygen + NADPH + H+ => andilesin D + NADP+ + H2O (EC 1.14.13.-)
   enzyme: andiconin monooxygenase [Aspergillus stellatus], encoded by andJ (A0A097ZPG2)
11. andilesin D + a reduced unknown electron carrier => andilesin A + an oxidized unknown electron carrier (EC 1.1.99.-)
   enzyme: andilesin D reductase [Aspergillus stellatus], encoded by andI (A0A097ZPE8)
12. andilesin A + acetyl-CoA => acetyl-andilesin A + coenzyme A (EC 2.3.1.-)
   enzyme: andilesin A O-acetyltransferase [Aspergillus stellatus], encoded by andG (A0A097ZPE2)
13. acetyl-andilesin A => andilesin B + acetate + H+ (spontaneous)
14. andilesin B + a reduced unknown electron carrier => andilesin C + an oxidized unknown electron carrier (EC 1.1.99.-)
   enzyme: andilesin B C-6' enoyl reductase [Aspergillus stellatus], encoded by andH (A0A097ZPD4)
15. andilesin C + 2-oxoglutarate + oxygen => anditomin + succinate + CO2 + H2O (EC 1.14.20.-)
   enzyme: anditomin synthase [Aspergillus stellatus], encoded by andF (A0A097ZPD9); cofactors: Fe2+, 2-oxoglutarate, L-ascorbate; inhibited by EDTA

Genes (12): andM, andK, andD, andE, andB, andC, andA, andJ, andI, andG, andH, andF

The pathway described above is: anditomin biosynthesis

Identifier: PWY-7599
Pathway class: Secondary Metabolite Biosynthesis
Expected taxonomic range: Fungi
Key reactions: anditomin synthase
